A human gene variant entry

## Variations
* mutations; OmimVar: 600336

## Networks
* Neuroactive ligand signaling (nt06544)

## Diseases
* Congenital myasthenic syndrome (H00770)

This variant is SLC18A3 mutation.
KEGG variant 6572v1, Homo sapiens
Type: Loss of function
Gene: SLC18A3  vesicular acetylcholine transporter

## References
* O'Grady GL et al. Variants in SLC18A3, vesicular acetylcholine transporter, cause congenital myasthenic syndrome. Neurology 87:1442-1448 (2016) doi:10.1212/WNL.0000000000003179
